A KEGG ortholog group

## Reactions catalysed
Geranyl diphosphate + 7 Isopentenyl diphosphate <=> all-trans-Nonaprenyl diphosphate + 7 Diphosphate (R09250)
Geranylgeranyl diphosphate + 5 Isopentenyl diphosphate <=> all-trans-Nonaprenyl diphosphate + 5 Diphosphate (R09251)

## Pathways
Terpenoid backbone biosynthesis (map00900)
Biosynthesis of secondary metabolites (map01110)

## Functional classification
KEGG Orthology (KO) > Brite Hierarchies > Protein families: metabolism > Prenyltransferases
Enzymes > 2. Transferases > 2.5  Transferring alkyl or aryl groups, other than methyl groups > 2.5.1  Transferring alkyl or aryl groups, other than methyl groups (only sub-subclass identified to date) > 2.5.1.84  all-trans-nonaprenyl diphosphate synthase [geranyl-diphosphate specific]
Enzymes > 2. Transferases > 2.5  Transferring alkyl or aryl groups, other than methyl groups > 2.5.1  Transferring alkyl or aryl groups, other than methyl groups (only sub-subclass identified to date) > 2.5.1.85  all-trans-nonaprenyl diphosphate synthase [geranylgeranyl-diphosphate specific]
Prenyltransferases > Terpene biosynthesis > Prenyl diphosphate synthase

The ortholog described above: all-trans-nonaprenyl-diphosphate synthase
KEGG ortholog K05356
Symbol: SPS, sds
EC: 2.5.1.84, 2.5.1.85

## Genes in model organisms
Arabidopsis thaliana (thale cress): SPS2, SPS1
Oryza sativa japonica (Japanese rice): 4351957, OsJ_19688
Synechocystis sp. PCC 6803: sds

## Cross-references
COG: COG0142
GO: 0050347

## References
Hirooka K et al. Cloning and kinetic characterization of Arabidopsis thaliana solanesyl diphosphate synthase. Biochem J 370:679-86 (2003) doi:10.1042/BJ20021311
Hirooka K et al. Functional analysis of two solanesyl diphosphate synthases from Arabidopsis thaliana. Biosci Biotechnol Biochem 69:592-601 (2005) doi:10.1271/bbb.69.592
